Caption: Schematic pathway of the protective effects of the D2R on renal inflammation. The protective effects of the D2R on renal production of inflammatory factors are exerted at least in part through enabling Akt dephosphorylation by PP2A. Decrease or lack of D2R function leads to enhanced Akt phosphorylation. Downregulation of the D2R is also associated with decreased expression of the PP2A regulatory subunit PPP2R2C that physically interacts with the D2R, indicating that the D2R is required for normal renal PP2A activity, termination of Akt signaling (Akt dephosphorylation), and inhibition of NF-κB.
Paper: Dopamine D2 receptors' effects on renal inflammation are mediated by regulation of PP2A function. Yanrong Zhang, et al. Am J Physiol Renal Physiol. 2016 Jan 15;310(2):F128-F134. PMC4719046, F7
Pathway figure: Schematic pathway of the protective effects of the D2R on renal inflammation
